Type: small molecule
Organism: Homo sapiens

Curated causal relations that act on it:
TPH1 (Tryptophan 5-hydroxylase 1) up-regulates the quantity of [this small molecule] by chemical modification.
  Evidence (PMID 31024440; Homo sapiens; brain): In serotonergic neurons Trp serves as the precursor for 5-HT. The 5-HT metabolic pathway is initiated by Trp being hydroxylated to the intermediate 5-hydroxytryptophan (5-HTP), which is subsequently decarboxylated to become 5-HT Thus, the rate limiting step in the biosynthesis of 5-HT is the hydroxylation of Trp which is catalyzed by the enzyme tryptophan hydroxylase (TPH) (Figure 1). This enzyme is specific for 5-HT producing cells, however, it is present in two different isoforms, TPH1 and TPH2 [reviewed in (22, 23)].

TPH2 (Tryptophan 5-hydroxylase 2) up-regulates the quantity of [this small molecule] by chemical modification.
  Evidence (PMID 31024440; Homo sapiens; brain): In serotonergic neurons Trp serves as the precursor for 5-HT. The 5-HT metabolic pathway is initiated by Trp being hydroxylated to the intermediate 5-hydroxytryptophan (5-HTP), which is subsequently decarboxylated to become 5-HT Thus, the rate limiting step in the biosynthesis of 5-HT is the hydroxylation of Trp which is catalyzed by the enzyme tryptophan hydroxylase (TPH) (Figure 1). This enzyme is specific for 5-HT producing cells, however, it is present in two different isoforms, TPH1 and TPH2 [reviewed in (22, 23)].

L-tryptophan (small molecule) up-regulates the quantity of [this small molecule] as its precursor.
  Evidence (PMID 31024440; Homo sapiens; brain): In serotonergic neurons Trp serves as the precursor for 5-HT. The 5-HT metabolic pathway is initiated by Trp being hydroxylated to the intermediate 5-hydroxytryptophan (5-HTP), which is subsequently decarboxylated to become 5-HT Thus, the rate limiting step in the biosynthesis of 5-HT is the hydroxylation of Trp which is catalyzed by the enzyme tryptophan hydroxylase (TPH) (Figure 1). This enzyme is specific for 5-HT producing cells, however, it is present in two different isoforms, TPH1 and TPH2 [reviewed in (22, 23)].

DDC (Aromatic-L-amino-acid decarboxylase) down-regulates the quantity of [this small molecule] by chemical modification.
  Evidence (PMID 31024440; Homo sapiens; brain): In serotonergic neurons Trp serves as the precursor for 5-HT. The 5-HT metabolic pathway is initiated by Trp being hydroxylated to the intermediate 5-hydroxytryptophan (5-HTP), which is subsequently decarboxylated to become 5-HT

Regulated entity: 5-hydroxy-L-tryptophan
Identifier: CHEBI:17780